# C2x-C4a:N2y+*-*+O4a:N1y-N1y; N2y-N1b:C2x-*:C1y+C8y-C1c+C8y
KEGG reaction class RC01870 (atom-type changes at the reaction centre, the different atoms and the matched atoms)

Substrate-product pairs
  5-Formyl-5,6,7,8-tetrahydromethanopterin / 5,10-Methenyltetrahydromethanopterin

Reactions
  5,10-Methenyltetrahydromethanopterin + H2O <=> 5-Formyl-5,6,7,8-tetrahydromethanopterin + H+ (R03464)

Pathways
  Methane metabolism (rn00680)
  Metabolic pathways (rn01100)
  Microbial metabolism in diverse environments (rn01120)
  Carbon metabolism (rn01200)

Orthologs
  methenyltetrahydromethanopterin cyclohydrolase [EC:3.5.4.27] (K01499)
